Organism: Homo sapiens
Source: Almen2009, classes

Members (6):
- SLC17A1, SLC17A4, SLC17A6, SLC17A7, SLC17A8, SLC17A9

Category: MFS;SLC;SLC17